Type: synthetic organic

Targets:
beta-secretase 1 [BACE1] (inhibitor, inhibition, family selective; pIC50 7.5; human; PMID 25164658)
beta-secretase 2 [BACE2] (inhibitor, inhibition, family selective; pIC50 7.4; human; PMID 25164658)

Ligand: RO5508887